Compound: alpha-N-Acetylneuraminyl-2,6-beta-galactosyl-1,4-beta-D-glucosylceramide
KEGG compound C04740
Also called: Neu5Ac-alpha2->6Gal-beta1->4Glc-beta1->1'Cer

[Properties]
  Formula: C42H73N2O21R

[Reactions]
  CMP-N-acetylneuraminate + Lactosylceramide <=> CMP + alpha-N-Acetylneuraminyl-2,6-beta-galactosyl-1,4-beta-D-glucosylceramide (R03489, EC 2.4.3.1)

[Comment]
  Generic compound in reaction hierarchy
  Same as: G01185

[Cross-references]
  PubChem: 7311
  ChEBI: 15679 22435
